Reaction: 2-dehydro-3-deoxy-L-rhamnonate (MNXM2319) = pyruvate (MNXM23) + (S)-lactaldehyde (MNXM732880)
Mass and charge balanced.

The same reaction in each source database:
- KEGG: 2-Dehydro-3-deoxy-L-rhamnonate <=> (S)-Lactaldehyde + Pyruvate
- MetaCyc: 2-dehydro-3-deoxy-L-rhamnonate <=> pyruvate + (S)-lactaldehyde
- Rhea: 2-dehydro-3-deoxy-L-rhamnonate = (S)-lactaldehyde + pyruvate
- ModelSEED: 2-Dehydro-3-deoxy-L-rhamnonate = Pyruvate + L-Lactaldehyde

Names: 2-dehydro-3-deoxy-L-rhamnonate (S)-lactaldehyde lyase (pyruvate-forming); R02261; 2-keto-3-deoxy-L-rhamnoate aldolase; 2-keto-3-deoxy-L-rhamnonate aldolase
EC numbers: 4.1.2.-; 4.1.2.53 (2-keto-3-deoxy-L-rhamnonate aldolase)
Source identifiers: KEGG R02261, MetaCyc RXN0-5433, Rhea 25784, ModelSEED rxn01619
MetaNetX MNXR107415
